Mitapivat sulfate (USAN)
KEGG drug D11408
Also called: Pyrukynd (TN)

[Properties]
Formula: (C24H26N4O3S)2. H2SO4. 3H2O
Exact mass: 1052.3442
Mol weight: 1053.24

[Efficacy]
Anti-anemic, Pyruvate kinase-R activator

[Diseases]
Hemolytic anemia with pyruvate kinase deficiency

[Targets]
PKLR

[Pathways of the targets]
Glycolysis / Gluconeogenesis (hsa00010)
Pyruvate metabolism (hsa00620)

[Classification]
Anatomical Therapeutic Chemical (ATC) classification > B BLOOD AND BLOOD FORMING ORGANS > B06 OTHER HEMATOLOGICAL AGENTS > B06A OTHER HEMATOLOGICAL AGENTS > B06AX Other hematological agents > B06AX04 Mitapivat
USP drug classification > Genetic, Enzyme, or Protein Disorder: Replacement, Modifiers, Treatment > Mitapivat
Target-based classification of drugs > Enzymes > Transferases (EC2) > Phosphotransferase > PKLR
New drug approvals in the USA [br08319.html] > New molecular entities and new therapeutic biological products
New drug approvals in Europe [br08329.html] > European public assessment reports (EPAR) authorised medicine
New drug approvals in the USA, Europe and Japan [br08328.html] > Approval dates by FDA, EMA and PMDA

[Comment]
Treatment of pyruvate kinase deficiency
ATC code: B06AX04
Product: D11408<US>

[Cross-references]
CAS: 2151847-10-6
PubChem: 384585386
